Automatic matches of the figure's words to Homo sapiens gene names (unchecked): SLC5A8, SLC22A13, CD38, SLC12A8, SLC7A5, SLC36A4, NAPRT, NMNAT1, NMNAT3, NMNAT2, NAMPT, KYNU, NADK, QPRT, SLC25A51, SIRT2, SARM1, SIRT1, SIRT6, SIRT7, SIRT3, SIRT4, SIRT5

Caption: a | Nicotinamide adenine dinucleotide (NAD+) biosynthetic pathways. NAD+ levels are maintained by three independent biosynthetic pathways. The kynurenine pathway (or de novo synthesis pathway) uses the dietary amino acid tryptophan to generate NAD+. Tryptophan enters the cell via the transporters SLC7A5 and SLC36A4. Within the cell, tryptophan is converted to N-formylkynurenine by the rate-limiting enzyme indoleamine 2,3-dioxygenase (IDO) or the rate-limiting enzyme tryptophan 2,3-dioxygenase (TDO). N-Formylkynurenine is transformed into l-kynurenine, which is further converted to 3-hydroxykynurenine (3-HK) by kynurenine 3-monooxygenase (KMO) and to 3-hydroxyanthranilic acid (3-HAA) by tryptophan 2,3-dioxygenase (KYNU). The next step is performed by 3-hydroxyanthranilic acid oxygenase (3HAO) to generate α-amino-β-carboxymuconate ε-semialdehyde (ACMS). This compound can spontaneously condense and rearrange into quinolinic acid, which is transformed by quinolinate phosphoribosyltransferase (QPRT) into nicotinamide mononucleotide (NAMN), at which point it converges with the Preiss–Handler pathway. The Preiss–Handler pathway uses dietary nicotinic acid (NA), which enters the cell via SLC5A8 or SLC22A13 transporters, and the enzyme nicotinic acid phosphoribosyltransferase (NAPRT) to generate NAMN, which is then transformed into nicotinic acid adenine dinucleotide (NAAD) by nicotinamide mononucleotide adenylyltransferases (NMNAT1, NMNAT2 and NMNAT3). The process is completed by the transformation of NAAD into NAD+ by NAD+ synthetase (NADS). The NAD+ salvage pathway recycles the nicotinamide (NAM) generated as a by-product of the enzymatic activities of NAD+-consuming enzymes (sirtuins, poly(ADP-ribose) polymerases (PARPs) and the NAD+ glycohydrolase and cyclic ADP-ribose synthases CD38, CD157 and SARM1). Initially, the intracellular nicotinamide phosphoribosyltransferase (iNAMPT) recycles NAM into nicotinamide mononucleotide (NMN), which is then converted into NAD+ via the different NMNATs. NAM can be alternatively methylated by the enzyme nicotinamide N-methyltransferase (NNMT) and secreted via the urine. In the extracellular space, NAM is generated as a by-product of the ectoenzymes CD38 and CD157 and can be converted to NMN by extracellular NAMPT (eNAMPT). NMN is then dephosphorylated by CD73 to nicotinamide riboside (NR), which is transported into the cell via an unknown nucleoside transporter (question mark). NMN can be imported into the cell via an NMN-specific transporter (SLC12A8 in the small intestine). Intracellularly, NR forms NMN via nicotinamide riboside kinases 1 and 2 (NRK1 and NRK2). NMN is then converted to NAD+ by NMNAT1, NMNAT2 and NMNAT3. b | NAD+ metabolism in different subcellular compartments. The NAD+ homeostasis is a balance of synthesis, consumption and regeneration in different subcellular compartments, which are regulated by subcellular-specific NAD+-consuming enzymes, subcellular transporters and redox reactions. NAD+ precursors enter the cell via the three biosynthetic pathways (part a). In the cytoplasm, NAM is converted to NMN by intracellular NAMPT (iNAMPT). NMN is then converted to NAD+ by NMNAT2, which is the cytosol-specific isoform of this enzyme. NAD+ is utilized during glycolysis, generating NADH, which is transferred to the mitochondrial matrix via the malate/aspartate shuttle and the glyceraldehyde 3-phosphate shuttle. The mitochondrial NADH imported via the malate/aspartate shuttle is oxidized by complex I in the electron transport chain (ETC), whereas the resulting reduced flavin adenine dinucleotide (FADH2) from the glyceraldehyde 3-phosphate shuttle is oxidized by complex II. Recently the mammalian NAD+ mitochondrial transporter SLC25A51 was identified, and it has been demonstrated to be responsible for intact NAD+ uptake in the organelle. The salvage pathway for NAD+ in mitochondria has not been fully resolved, but the role of a specific NMNAT isoform (NMNAT3) has been proposed. In the mitochondria, NAD+ is consumed by NAD+-dependent mitochondrial SIRT3–SIRT5, generating NAM. It is still unknown whether NAM can be converted back to NMN or can be converted to NAD+ within the mitochondrion, or whether other precursors can be transported through the mitochondrial membrane to fuel NAD+synthesis. The nuclear NAD+ pool probably equilibrates with the cytosolic one by diffusion through the nuclear pore; however, the full dynamics are still largely unexplored. A nuclear-specific NMNAT isoform (NMNAT1) has been described and is part of the nuclear NAM salvage NAD+pathway. MNAM, N1-methylnicotinamide; TCA, tricarboxylic acid.
Paper: NAD+ metabolism and its roles in cellular processes during ageing. Anthony J. Covarrubias, et al. Nat Rev Mol Cell Biol. ;22(2):119-141. PMC7963035, F1
Pathway figure: NAD+ metabolism and its roles in cellular processes during ageing
